Ligand: SIGLEC10
Organism: Homo sapiens
Protein name: Sialic acid-binding Ig-like lectin 10

Receptors in cell-cell communication lists:
1. AOC3 (Amine oxidase [copper-containing] 3): listed by ConnectomeDB2025; PMID 19861682